EC 1.1.1.62, estradiol 17beta-dehydrogenase (SABIO-RK enzyme)
Other names: estradiol-17beta:NAD(P)+ 17-oxidoreductase; 20alpha-hydroxysteroid dehydrogenase; 17beta,20alpha-hydroxysteroid dehydrogenase; 17beta-estradiol dehydrogenase; estradiol dehydrogenase; estrogen 17-oxidoreductase; 17beta-HSD
Class: Oxidoreductases > Acting on the CH-OH group of donors > With NAD(+) or NADP(+) as acceptor

Reactions measured:
- NAD+ + Testosterone <-> NADH + H+ + Androst-4-ene-3,17-dione
- NADP+ + Testosterone <-> H+ + NADPH + Androst-4-ene-3,17-dione
- NADP+ + 20alpha-Hydroxy-4-pregnen-3-one <-> H+ + NADPH + Progesterone
- NAD+ + Estradiol-17beta <-> NADH + H+ + Estrone
- NADP+ + Estradiol-17beta <-> H+ + NADPH + Estrone
- NADP+ + 17alpha,20alpha-Dihydroxypregn-4-en-3-one <-> H+ + NADPH + 17alpha-Hydroxyprogesterone
- NADP+ + Androst-5-ene-3beta,17beta-diol <-> H+ + NADPH + 3beta-Hydroxyandrost-5-en-17-one
- NAD+ + Estriol <-> NADH + H+ + 16alpha-Hydroxyestrone
- NADP+ + Estriol <-> H+ + NADPH + 16alpha-Hydroxyestrone
- H+ + NADPH + p-Nitrobenzaldehyde <-> NADP+ + p-Nitrobenzyl alcohol
- H+ + NADPH + Prostaglandin D2 <-> NADP+ + 9alpha,11beta-Prostaglandin F2
- H+ + NADPH + 9,10-Phenanthroquinone <-> NADP+ + Phenanthrene-9,10-diol
- NADP+ + (S)-Indan-1-ol <-> H+ + NADPH + Indanone
- H+ + NADPH + 4-Nitroacetophenone <-> NADP+ + 1-(4-Nitrophenyl)ethanol
- NADP+ + Cyclohex-2-en-1-ol <-> H+ + NADPH + Cyclohex-2-enone
- H+ + NADPH + 5beta-Pregnane-3,20-dione <-> NADP+ + 20alpha-Hydroxy-5beta-pregnan-3-one
- H+ + NADPH + 4-Chlorobenzaldehyde <-> NADP+ + p-Chlorobenzyl alcohol
- H+ + NADPH + Isatin <-> NADP+ + 2,3-Dihydroxyindole
- H+ + NADPH + 16-Ketoestrone <-> NADP+ + 16-Hydroxyestrone
- H+ + NADPH + 21-Dehydrocortisol <-> NADP+ + Cortisol
- H+ + NADPH + 5alpha-Androstane-3alpha-ol-17-one <-> NADP+ + 5alpha-Androstane-3alpha,17beta-diol
- H+ + NADPH + 3alpha-Hydroxy-5beta-androstan-17-one <-> NADP+ + 5beta-Androstane-3alpha,17beta-diol
- NADP+ + 5beta-Androstane-17beta-ol-3-one <-> H+ + NADPH + 5beta-Androstane-3,17-dione
- NADP+ + 5alpha-Androstane-17beta-ol-3-one <-> H+ + NADPH + 5alpha-Androstane-3,17-dione
- H+ + NADPH + 6-tert-Butyl-2,3-epoxy-5-cyclohexene-1,4-dione <-> NADP+ + 6-tert-Butyl-2,3-epoxy-4-hydroxy-5-cyclohexene-1-one
- NADP+ + (S)-(+)-1,2,3,4-Tetrahydro-1-naphthol <-> H+ + NADPH + (S)-(+)-2,3,4-Trihydro-1-naphtone
- 2 NADH + 2 H+ + (1R)-(-)-Camphorquinone <-> 2 NAD+ + 1,7,7-trimethylbicyclo[2.2.1]heptane-2,3-diol
- 2 NADP+ + trans-Cyclohexa-3,5-diene-1,2-diol <-> 2 H+ + 2 NADPH + 2-Hydroxycyclohexa-3,5-diene-1-one
- NADP+ + 3alpha-Hydroxyhexobarbital <-> H+ + NADPH + 3-Oxohexobarbital
- NADP+ + beta-3-Hydroxyhexobarbital <-> H+ + NADPH + 3-Oxohexobarbital
- NADP+ + 9alpha,11alpha-Prostaglandin F2 <-> H+ + NADPH + Prostaglandin D2
- 2 H+ + 2 NADPH + (1S)-(+)-Camphorquinone <-> 2 NADP+ + 1,7,7-trimethylbicyclo[2.2.1]heptane-2,3-diol
- 2 H+ + 2 NADPH + (1R)-(-)-Camphorquinone <-> 2 NADP+ + 1,7,7-trimethylbicyclo[2.2.1]heptane-2,3-diol
- 2 H+ + 2 NADPH + 2,3-Pentanedione <-> 2 NADP+ + 2,3-Pentanediol
- 2 H+ + 2 NADPH + Dimethylglyoxal <-> 2 NADP+ + 2,3-Butanediol
- H+ + NADPH + 2-Acetylpyridine <-> NADP+ + 1-(Pyridin-2-yl)ethanol
- H+ + NADPH + 4-Androsten-3alpha-ol-17-one <-> NADP+ + Androst-4-ene-3alpha,17beta-diol
- NAD+ + 5alpha-Androstane-17beta-ol-3-one <-> NADH + H+ + 5alpha-Androstane-3,17-dione
- NAD+ + 20alpha-Hydroxy-4-pregnen-3-one <-> NADH + H+ + Progesterone